UMP biosynthesis via de novo pathway in Kocuria rhizophila (strain ATCC 9341 / DSM 348 / NBRC 103217 / DC2201)

Class: Pyrimidine metabolism

Sub-pathway: (S)-dihydroorotate from bicarbonate
Step 1 of 3: Carbamoyl phosphate synthase large chain, gene carB (KRH_13320), UniProt B2GI87, EC 6.3.4.16, 6.3.5.5
  hydrogencarbonate + L-glutamine + 2 ATP + H2O = carbamoyl phosphate + L-glutamate + 2 ADP + phosphate + 2 H(+) [RHEA:18633]
  hydrogencarbonate + NH4(+) + 2 ATP = carbamoyl phosphate + 2 ADP + phosphate + 2 H(+) [RHEA:18029]
  Cofactors: Mg(2+), Mn(2+)
  Function: Large subunit of the glutamine-dependent carbamoyl phosphate synthetase (CPSase). CPSase catalyzes the formation of carbamoyl phosphate from the ammonia moiety of glutamine, carbonate, and phosphate donated by ATP, constituting the first step of 2 biosynthetic pathways, one leading to arginine and/or urea and the other to pyrimidine nucleotides. The large subunit (synthetase) binds the substrates ammonia (free or transferred from glutamine from the small subunit), hydrogencarbonate and ATP and carries out an ATP-coupled ligase reaction, activating hydrogencarbonate by forming carboxy phosphate which reacts with ammonia to form carbamoyl phosphate.
  Evidence for the pathway: by sequence model

Sub-pathway: orotate from (S)-dihydroorotate (quinone route)
Step 1 of 1: Dihydroorotate dehydrogenase (quinone), gene pyrD (KRH_12900), UniProt B2GHT4, EC 1.3.5.2
  (S)-dihydroorotate + a quinone = orotate + a quinol [RHEA:30187]
  Cofactors: FMN
  Location: Cell membrane; Peripheral membrane protein
  Evidence for the pathway: by sequence model
